MNXR172938: 3-carboxyethylcatechol 2,3-dioxygenase

Reaction: 2-Hydroxy-6-oxo-8-phenylocta-2,4-dienoate (MNXM1100233) = 3-phenylethylcatechol (MNXM36781) + O2 (MNXM735438)
Not balanced or not checked.
Compounds:
- 2-Hydroxy-6-oxo-8-phenylocta-2,4-dienoate (MNXM1100233; sabiorkM:31238)
- 3-phenylethylcatechol (MNXM36781; metacycM:CPD0-2476), C14H14O2, charge 0, SMILES OC1=C(O)C(CCC2=CC=CC=C2)=CC=C1
- O2 (MNXM735438; chebi:15379), O2, charge 0, SMILES O=O
EC numbers: 1.13.11.16 (3-carboxyethylcatechol 2,3-dioxygenase)

The same reaction in each source database:
- SABIO-RK 15167: O2 + 3-Phenethylcatechol = 2-Hydroxy-6-oxo-8-phenylocta-2,4-dienoate
